SCARA5
Organism: Homo sapiens
Identifier: Q6ZMJ2
Protein name: Scavenger receptor class A member 5

Regulation collected from pathway and interaction resources:
- VWF (von Willebrand factor) acts on SCARA5 [CellTalkDB; PMID 31126000]
- GLI1 (Transcription activator GLI1) induces transcription of SCARA5 [TFactS; PMID 19095649]

Intercellular roles and location: cell surface, plasma membrane, plasma membrane transmembrane, receptor, transmembrane, transmembrane predicted